Psychotropic Drugs
Homo sapiens, Comparative Toxicogenomics Database, MeSH D011619

Interactions in context:
- NAT2 protein results in increased acetylation of Psychotropic Drugs (PMID 36138126)
